Ortholog: Ackermannviridae recombination endonuclease subunit
KEGG ortholog K27250

Functional classification:
* KEGG Orthology (KO) > Not Included in Pathway or Brite > Unclassified: genetic information processing > Viral proteins
